Regulator: Norbinaltorphimine
Type: chemical
Organism: Homo sapiens
Identifier: CHEBI:81529

Targets:
1. Norbinaltorphimine (chemical) down-regulates the activity of OPRD1 by chemical inhibition. PMID 9686407
2. Norbinaltorphimine (chemical) down-regulates the activity of OPRK1 by chemical inhibition. PMID 9686407
3. Norbinaltorphimine (chemical) down-regulates the activity of OPRM1 by chemical inhibition. PMID 9686407